Working model for SDF-1/CXCR4-induced migration and invasion in gastric cancer cells
Upregulation of Serine Proteinase Inhibitor Clade B Member 3 (SERPINB3) Expression by Stromal Cell-Derived Factor (SDF-1)/CXCR4/Nuclear Factor kappa B (NF-κB) Promotes Migration and Invasion of Gastric Cancer Cells. Jing Gong, et al. Med Sci Monit. 2020;26:e927411-1-e927411-13. PMC7604976, F7

Working model for SDF-1/CXCR4-induced migration and invasion in gastric cancer cells. SDF-1/CXCR4 induced the activation of the NF-κB pathway, which led to upregulated expression of SERPINB3, which resulted in tumor metastasis.

Text mining of the figure suggests these Homo sapiens genes: CXCL12, CXCR4, NFKB1, NFKB2, REL, RELA, RELB, SERPINB3
